CellML model, repository Carraway-and-Gatsby/ontology-physiology-lab: Minimal haemodynamic system model including ventricular interaction and valve dynamics.

Publication: PMID 15036180

This CellML model will run in PCEnv and OpenCell to recreate the published results. Note that the model will not run in COR because it contains differential algebraic equations (DAEs). The CellML transaltion of the model is based on the original Matlab code obtained from the model authors. However, the CellML model will only simulate 14 heart beats, because if statements (piecewise equations) were used instead of a remainder operator to cycle the heart beat, but this number of beats can be increased if desired.
Abstract: Characterising circulatory dysfunction and choosing a suitable treatment is often difficult and time consuming, and can result in a deterioration in patient condition, or unsuitable therapy choices. A stable minimal model of the human cardiovascular system (CVS) is developed with the ultimate specific aim of assisting medical staff for rapid, on site modelling to assist in diagnosis and treatment. Models found in the literature simulate specific areas of the CVS with limited direct usefulness to medical staff. Others model the full CVS as a closed loop system, but they were found to be very complex, difficult to solve, or unstable. This paper develops a model that uses a minimal number of governing equations with the primary goal of accurately capturing trends in the CVS dynamics in a simple, easily solved, robust model. The model is shown to have long term stability and consistency with non-specific initial conditions as a result. An "open on pressure close on flow" valve law is created to capture the effects of inertia and the resulting dynamics of blood flow through the cardiac valves. An accurate, stable solution is performed using a method that varies the number of states in the model depending on the specific phase of the cardiac cycle, better matching the real physiological conditions. Examples of results include a 9% drop in cardiac output when increasing the thoracic pressure from -4 to 0 mmHg, and an increase in blood pressure from 120/80 to 165/130 mmHg when the systemic resistance is doubled. These results show that the model adequately provides appropriate magnitudes and trends that are in agreement with existing data for a variety of physiologically verified test cases simulating human CVS function.
The complete original paper reference is cited below:
Minimal haemodynamic system model including ventricular interaction and valve dynamics, Bram W Smith, J Geoffrey Chase, Roger I Nokes, Geoffrey M Shaw, Graeme Wake, 2004, Medical Engineering and Physics , 26, 131-139. PubMed ID: 15036180

Component driver_function
  tau = {time if time <= period; time - period if time <= period * 2; time - period * 2 if time <= period * 3; time - period * 3 if time <= period * 4; time - period * 4 if time <= period * 5; time - period * 5 if time <= period * 6; time - period * 6 if time <= period * 7; time - period * 7 if time <= period * 8; time - period * 8 if time <= period * 9; time - period * 9 if time <= period * 10; time - period * 10 if time <= period * 11; time - period * 11 if time <= period * 12; time - period * 12 if time <= period * 13}
  e_t = A * exp((-B) * (tau - C)^2)
Component vena_cava
  P_vc = E_es_vc * (V_vc - V_d_vc)
  d(V_vc)/dtime = {Q_sys if Q_tc < 0; otherwise Q_sys - Q_tc}
Component pulmonary_vein
  P_pu = E_es_pu * (V_pu - V_d_pu) + P_th
  d(V_pu)/dtime = {Q_pul if Q_mt < 0; otherwise Q_pul - Q_mt}
Component flow
  Q_sys = (P_ao - P_vc) / R_sys
  Q_pul = (P_pa - P_pu) / R_pul
  d(Q_mt)/dtime = {0 if P_pu - P_lv < 0 and Q_mt < 0; otherwise (P_pu - P_lv - Q_mt * R_mt) / L_mt}
  d(Q_av)/dtime = {0 if P_lv - P_ao < 0 and Q_av < 0; otherwise (P_lv - P_ao - Q_av * R_av) / L_av}
  d(Q_tc)/dtime = {0 if P_vc - P_rv < 0 and Q_tc < 0; otherwise (P_vc - P_rv - Q_tc * R_tc) / L_tc}
  d(Q_pv)/dtime = {0 if P_rv - P_pa < 0 and Q_pv < 0; otherwise (P_rv - P_pa - Q_pv * R_pv) / L_pv}
Component rvf_calculator
  P_es_rvf = E_es_rvf * (V_rvf - V_d_rvf)
  P_ed_rvf = P_0_rvf * (exp(lambda_rvf * (V_rvf - V_0_rvf)) - 1)
Component septum
  0 = e_t * E_es_spt * (V_spt - V_d_spt) + (one - e_t) * P_0_spt * (exp(lambda_spt * (V_spt - V_0_spt)) - one) - e_t * E_es_lvf * (V_lv - V_spt) - (1 - e_t) * P_0_lvf * (exp(lambda_lvf * (V_lv - V_spt)) - 1) + e_t * E_es_rvf * (V_rv + V_spt) + (1 - e_t) * P_0_rvf * (exp(lambda_rvf * (V_rv + V_spt)) - 1)
Component pulmonary_artery
  P_pa = E_es_pa * (V_pa - V_d_pa) + P_th
  d(V_pa)/dtime = {-Q_pul if Q_pv < 0; otherwise Q_pv - Q_pul}
Component left_ventricle
  V_lvf = V_lv - V_spt
  P_lvf = e_t * P_es_lvf + (1 - e_t) * P_ed_lvf
  P_lv = P_lvf + P_peri
  d(V_lv)/dtime = {0 if Q_mt < 0 and Q_av < 0; -Q_av if Q_mt < 0; Q_mt if Q_av < 0; otherwise Q_mt - Q_av}
Component aorta
  P_ao = E_es_ao * (V_ao - V_d_ao)
  d(V_ao)/dtime = {-Q_sys if Q_av < 0; otherwise Q_av - Q_sys}
Component right_ventricle
  V_rvf = V_rv + V_spt
  P_rvf = e_t * P_es_rvf + (1 - e_t) * P_ed_rvf
  P_rv = P_rvf + P_peri
  d(V_rv)/dtime = {0 if Q_tc < 0 and Q_pv < 0; -Q_pv if Q_tc < 0; Q_tc if Q_pv < 0; otherwise Q_tc - Q_pv}
Component lvf_calculator
  P_es_lvf = E_es_lvf * (V_lvf - V_d_lvf)
  P_ed_lvf = P_0_lvf * (exp(lambda_lvf * (V_lvf - V_0_lvf)) - 1)
Component pericardium
  V_pcd = V_lv + V_rv
  P_pcd = P_0_pcd * (exp(lambda_pcd * (V_pcd - V_0_pcd)) - 1)
  P_peri = P_pcd + P_th